Curated chemical-gene interactions, Comparative Toxicogenomics Database
Organism: Gallus gallus

The compound results in increased expression of mRNA:
- HMGCR, LBFABP (PMID 19617454)

Compound: perfluorodecanoic acid (MeSH C036567)
